(1R,2R,3R)-prephytoene diphosphate + NADH + H(+) = all-trans-lycopaoctaene + diphosphate + NAD(+)
Rhea reaction RHEA:58940

Participants:
- (1R,2R,3R)-prephytoene diphosphate [(1R,2R,3R)-prephytoene diphosphate(3−)]: CHEBI:58011; formula C40H65O7P2, charge -3; SMILES CC(C)=CCC/C(C)=C/CC/C(C)=C/CC/C(C)=C/[C@@H]1[C@@H](COP(=O)([O-])OP(=O)([O-])[O-])[C@]1(C)CC/C=C(\C)CC/C=C(\C)CCC=C(C)C
- NADH [NADH(2−)]: CHEBI:57945; formula C21H27N7O14P2, charge -2; SMILES NC(=O)C1=CN([C@@H]2O[C@H](COP(=O)([O-])OP(=O)([O-])OC[C@H]3O[C@@H](n4cnc5c(N)ncnc54)[C@H](O)[C@@H]3O)[C@@H](O)[C@H]2O)C=CC1
- H(+) [hydron]: CHEBI:15378; formula H, charge 1; SMILES [H+]
- all-trans-lycopaoctaene [lycopaoctaene]: CHEBI:142538; formula C40H66, charge 0; SMILES CC(C)=CCC/C(C)=C/CC/C(C)=C/CC/C(C)=C/CC/C=C(\C)CC/C=C(\C)CC/C=C(\C)CCC=C(C)C
- diphosphate [diphosphate(3−)]: CHEBI:33019; formula HO7P2, charge -3; SMILES O=P([O-])([O-])OP(=O)([O-])O
- NAD(+) [NAD(1−)]: CHEBI:57540; formula C21H26N7O14P2, charge -1; SMILES NC(=O)c1ccc[n+]([C@@H]2O[C@H](COP(=O)([O-])OP(=O)([O-])OC[C@H]3O[C@@H](n4cnc5c(N)ncnc54)[C@H](O)[C@@H]3O)[C@@H](O)[C@H]2O)c1
Reaction SMILES (left to right): CC(C)=CCC/C(C)=C/CC/C(C)=C/CC/C(C)=C/[C@@H]1[C@@H](COP(=O)([O-])OP(=O)([O-])[O-])[C@]1(C)CC/C=C(\C)CC/C=C(\C)CCC=C(C)C.NC(=O)C1=CN([C@@H]2O[C@H](COP(=O)([O-])OP(=O)([O-])OC[C@H]3O[C@@H](N4C=NC5=C4N=CN=C5N)[C@H](O)[C@@H]3O)[C@@H](O)[C@H]2O)C=CC1.[H+]>>CC(C)=CCC/C(C)=C/CC/C(C)=C/CC/C(C)=C/CC/C=C(\C)CC/C=C(\C)CC/C=C(\C)CCC=C(C)C.O=P([O-])([O-])OP(=O)([O-])O.NC(=O)C1=CC=C[N+]([C@@H]2O[C@H](COP(=O)([O-])OP(=O)([O-])OC[C@H]3O[C@@H](N4C=NC5=C4N=CN=C5N)[C@H](O)[C@@H]3O)[C@@H](O)[C@H]2O)=C1
Status: approved, chemically balanced.
Comment: RHEA:58940 part of RHEA:58936

Literature: PMID:27050299
